isomaltose (Homo sapiens): relations recorded in HumanCyc
The pairs below are inferred automatically from reactions and complexes. Any citations are for those, not for the pair itself.

isomaltose is used to produce D-glucopyranose [PMID 17194452]; alpha-D-glucose [PMID 3800897, 3897250, 7906143, 20356844].